Candidate Homo sapiens genes, from OCR of the figure and alias matching: SNRPB

Caption: Metabolic fate of 3-chlorotoluene with an in vitro-constituted pathway comprising TecA tetrachlorobenzene dioxygenase and TecB chlorobenzene dihydrodiol dehydrogenase (expressed by E. coli DH5α) (pSTE44) (), chlorocatechol 1,2-dioxygenase (CC12O) (both TfdCI chlorocatechol dioxygenase, derived from Wautersia eutropha JMP222 [pBBR1 M-I] [], and chlorocatechol dioxygenase, derived from Ralstonia sp. strain PS12 [], were used) and chloromuconate cycloisomerase (CMCI) (both TfdDI chloromuconate cycloisomerase, derived from Wautersia eutropha JMP222 [(pBBR1 M-I] [] and chloromuconate cycloisomerase, derived from Ralstonia sp. strain PS12 [], were used). The relative amounts of 3-chlorobenzylalcohol and chloromethylcatechols formed by E. coli DH5α (pSTE44) () are given in parentheses. The relative amounts of lactones formed were calculated on the basis of their abundance after transformation by chlorocatechol dioxygenase and chloromuconate cycloisomerase, taking into account 3-chlorobenzylalcohol formation. NF, not formed.
Paper: Chloromethylmuconolactones as Critical Metabolites in the Degradation of Chloromethylcatechols: Recalcitrance of 2-Chlorotoluene. Katrin Pollmann, et al. J Bacteriol. 2005 Apr;187(7):2332-2340. PMC1065237, F3
Pathway figure: Metabolic fate of 3-chlorotoluene with an in vitro-constituted pathway comprising TecA tetrachlorobenzene dioxygenase and TecB chlorobenzene dihydrodiol dehydrogenase (expressed by E
